Organism: Acinetobacter baumannii (strain ACICU)

Member: Glycerol-3-phosphate dehydrogenase [NAD(P)+], gene gpsA (ACICU_02458), UniProt B2HUU0, EC 1.1.1.94
  dihydroxyacetone phosphate + NADH + H(+) => sn-glycerol 3-phosphate + NAD(+) [RHEA:11092]
  dihydroxyacetone phosphate + NADPH + H(+) => sn-glycerol 3-phosphate + NADP(+) [RHEA:11096]
  Location: Cytoplasm
  Evidence for the pathway: by sequence model

Pathway: glycerophospholipid metabolism (membrane lipid metabolism) in Acinetobacter baumannii (strain ACICU).
